# PHC3 (polyhomeotic homolog 3)

Organism: Homo sapiens
Source: CollecTRI2
Regulator class: candidate transcription cofactor
Content: signed links from curated resources and from text mining of abstracts (ExTRI2); counts in brackets are statements of an increase or a decrease

Activated targets (1):
- SHH (sonic hedgehog signaling molecule): ExTRI2; PMID 34424425
